Caption: Drugs that stimulate the effect of the IDO/Kyn pathway. IDO: indoleamine 2,3-dioxygenase; Kyn: kynurenine (Kyn)
Paper: IDO/kynurenine pathway in cancer: possible therapeutic approaches. Eslam E. Abd El-Fattah. J Transl Med. 2022;20:347. PMC9344609, F2
Pathway figure: IDO/kynurenine pathway in cancer: possible therapeutic approaches
